hsa-miR-769-3p
Homo sapiens, miRTarBase

Content: experimentally tested microRNA to target interactions; genes are those of the organism named

Weak evidence from CLASH, PMID 23622248 (82):
- ZFAND5 (zinc finger AN1-type containing 5)
- RPL23A (ribosomal protein L23a)
- HNRNPH3 (heterogeneous nuclear ribonucleoprotein H3)
- RNF4 (ring finger protein 4)
- HMGCS1 (3-hydroxy-3-methylglutaryl-CoA synthase 1)
- NIPA2 (NIPA magnesium transporter 2)
- GAPDH (glyceraldehyde-3-phosphate dehydrogenase)
- KDELR1 (KDEL endoplasmic reticulum protein retention receptor 1)
- PHLDA3 (pleckstrin homology like domain family A member 3)
- ESF1 (ESF1 nucleolar pre-rRNA processing protein)
- TRAP1 (TNF receptor associated protein 1)
- ADRM1 (ADRM1 26S proteasome ubiquitin receptor)
- C11orf58 (chromosome 11 open reading frame 58)
- TENT4B (terminal nucleotidyltransferase 4B)
- H3C15 (H3 clustered histone 15)
- PRKAR2A (protein kinase cAMP-dependent type II regulatory subunit alpha)
- PIP5K1A (phosphatidylinositol-4-phosphate 5-kinase type 1 alpha)
- RNASEK (ribonuclease K)
- ZNF598 (zinc finger protein 598, E3 ubiquitin ligase)
- TMEM127 (transmembrane protein 127)
- MXI1 (MAX interactor 1, dimerization protein)
- MAP3K5 (mitogen-activated protein kinase kinase kinase 5)
- MBTPS1 (membrane bound transcription factor peptidase, site 1)
- INTS1 (integrator complex subunit 1)
- PHAX (phosphorylated adaptor for RNA export)
- NUP205 (nucleoporin 205)
- EMILIN3 (elastin microfibril interfacer 3)
- EEF2 (eukaryotic translation elongation factor 2)
- EIF4A1 (eukaryotic translation initiation factor 4A1)
- FAM3C (FAM3 metabolism regulating signaling molecule C)
- POM121 (POM121 transmembrane nucleoporin)
- HOXA11 (homeobox A11)
- UBC (ubiquitin C)
- CTNNA1 (catenin alpha 1)
- TACC3 (transforming acidic coiled-coil containing protein 3)
- PHF20L1 (PHD finger protein 20 like 1)
- ANXA2 (annexin A2)
- SOD2 (superoxide dismutase 2)
- ACTMAP (actin maturation protease)
- KRT10-AS1 (KRT10 antisense RNA 1)
- HOXA9 (homeobox A9)
- EIF3L (eukaryotic translation initiation factor 3 subunit L)
- DLX4 (distal-less homeobox 4)
- ACLY (ATP citrate lyase)
- POLR3A (RNA polymerase III subunit A)
- METTL13 (methyltransferase 13, eEF1A N-terminus and K55)
- PEG10 (paternally expressed 10)
- LTAP1 (lipid transport auxiliary protein 1)
- RPL32 (ribosomal protein L32)
- AP1B1 (adaptor related protein complex 1 subunit beta 1)
- AXIN1 (axin 1)
- COL4A1 (collagen type IV alpha 1 chain)
- TIAM1 (TIAM Rac1 associated GEF 1)
- RPL7L1 (ribosomal protein L7 like 1)
- ACTG1 (actin gamma 1)
- ISOC2 (isochorismatase domain containing 2)
- CD81 (CD81 molecule)
- ELL (elongation factor for RNA polymerase II)
- TSPAN14 (tetraspanin 14)
- YY1 (YY1 transcription factor)
- AGO1 (argonaute RISC component 1)
- RPL13A (ribosomal protein L13a)
- ATXN7L3B (ataxin 7 like 3B)
- SRRM2 (serine/arginine repetitive matrix 2)
- NDUFC2 (NADH:ubiquinone oxidoreductase subunit C2)
- CLCN7 (Cl-/H+ antiporter 7)
- MFSD12 (major facilitator superfamily domain containing 12)
- ATP6V1F (ATPase H+ transporting V1 subunit F)
- ZNF436 (zinc finger protein 436)
- ZNF395 (zinc finger protein 395)
- RAI1 (retinoic acid induced 1)
- PLEC (plectin)
- RPSA (ribosomal protein SA)
- BRD2 (bromodomain containing 2)
- TRIM37 (tripartite motif containing 37)
- PHKA1 (phosphorylase kinase regulatory subunit alpha 1)
- KIF1C (kinesin family member 1C)
- TBC1D9B (TBC1 domain family member 9B)
- SIGMAR1 (sigma receptor chaperone 1)
- NME4 (NME/NM23 nucleoside diphosphate kinase 4)
- STIM1 (stromal interaction molecule 1)
- H4C15 (H4 clustered histone 15)

Weak evidence from HITS-CLIP, PMID 19536157 (7):
- ABHD12 (abhydrolase domain containing 12, lysophospholipase)
- CD4 (CD4 molecule)
- NCAPG2 (non-SMC condensin II complex subunit G2)
- PEAK1 (pseudopodium enriched atypical kinase 1)
- RAB21 (RAB21, member RAS oncogene family)
- RPS6KA1 (ribosomal protein S6 kinase A1)
- TOP2B (DNA topoisomerase II beta)

Weak evidence from HITS-CLIP, PMID 23313552 (10):
BRI3BP ACY1 ABHD14A-ACY1 NSD1 ISCA2 TNFRSF10B TMED2 WFDC6 MICA DCTN5

Weak evidence from HITS-CLIP, PMID 23824327 (16):
CALHM5 DARS1 ELOC GALNT10 HMGN5 LDHA PDF SCO1 SHE SP110 STAG1 TENT5B THAP1 UBE2F WASF2 ZNF439

Weak evidence from HITS-CLIP, PMID 27418678 (4):
- LDB1 (LIM domain binding 1)
- GRIK2 (glutamate ionotropic receptor kainate type subunit 2)
- CLSPN (claspin)
- ZNF257 (zinc finger protein 257)

Weak evidence from PAR-CLIP, PMID 20371350 (3):
- GOLGA4 (golgin A4)
- IGFBP5 (insulin like growth factor binding protein 5)
- MTRNR2L1 (MT-RNR2 like 1 (pseudogene))

Weak evidence from PAR-CLIP, PMID 21572407 (4):
- RB1 (RB transcriptional corepressor 1)
- TMEM245 (transmembrane protein 245)
- STC2 (stanniocalcin 2)
- EMB (embigin)

Weak evidence from PAR-CLIP, PMID 22012620 (5):
BUB1 CLOCK GPR137C PACS1 SULT1B1

Weak evidence from PAR-CLIP, PMID 23446348 (15):
RAB9A, LRRC55, H2AC13, ZFP14, CHST6, IVD, LMTK2, KCTD21, COX19, CACYBP, SLC16A13, PRPF4, HYCC2, H2BC7, MINDY2

Weak evidence from PAR-CLIP, PMID 23592263 (12):
- CDK2 (cyclin dependent kinase 2)
- CNNM4 (cyclin and CBS domain divalent metal cation transport mediator 4)
- H4C14 (H4 clustered histone 14)
- LMBR1L (limb development membrane protein 1 like)
- PEX10 (peroxisomal biogenesis factor 10)
- POFUT3 (protein O-fucosyltransferase 3)
- PPM1F (protein phosphatase, Mg2+/Mn2+ dependent 1F)
- PPP1R15B (protein phosphatase 1 regulatory subunit 15B)
- SPRY4 (sprouty RTK signaling antagonist 4)
- STAU1 (staufen double-stranded RNA binding protein 1)
- STMN1 (stathmin 1)
- ZNF275 (zinc finger protein 275)

Weak evidence from PAR-CLIP, PMID 23708386 (1):
CNGA2

Weak evidence from PAR-CLIP, PMID 26701625 (4):
EMC10, GPAT4, HOXB6, INAFM1

Weak evidence from PAR-CLIP, PMID 27292025 (2):
- MFGE8 (milk fat globule EGF and factor V/VIII domain containing)
- BMPR1A (bone morphogenetic protein receptor type 1A)
